Pathway: glycolysis
Organism: Condylostoma magnum

Class: Carbohydrate degradation

Sub-pathway: pyruvate from D-glyceraldehyde 3-phosphate
Step 2 of 5: Phosphoglycerate kinase, gene PGK, UniProt O00940, EC 2.7.2.3
  (2R)-3-phosphoglycerate + ATP = (2R)-3-phospho-glyceroyl phosphate + ADP [RHEA:14801]
  Cofactors: Mg(2+)
